Organism: Chlamydia trachomatis serovar L2b (strain UCH-1/proctitis)

Member: UDP-3-O-acylglucosamine N-acyltransferase, gene lpxD (CTLon_0491), UniProt B0BBM4, EC 2.3.1.191
  a UDP-3-O-[(3R)-3-hydroxyacyl]-alpha-D-glucosamine + a (3R)-hydroxyacyl-[ACP] = a UDP-2-N,3-O-bis[(3R)-3-hydroxyacyl]-alpha-D-glucosamine + holo-[ACP] + H(+) [RHEA:53836]
  Function: Catalyzes the N-acylation of UDP-3-O-acylglucosamine using 3-hydroxyacyl-ACP as the acyl donor. Is involved in the biosynthesis of lipid A, a phosphorylated glycolipid that anchors the lipopolysaccharide to the outer membrane of the cell.
  Evidence for the pathway: by sequence model

Pathway: LPS lipid A biosynthesis (bacterial outer membrane biogenesis) in Chlamydia trachomatis serovar L2b (strain UCH-1/proctitis).
